7-Mercaptoheptanoic acid + L-Threonine + ATP <=> 7-Mercaptoheptanoylthreonine + ADP + Orthophosphate
KEGG reaction R08323

[Equation]
7-Mercaptoheptanoic acid + L-Threonine + ATP <=> 7-Mercaptoheptanoylthreonine + ADP + Orthophosphate

[Compounds]
- ATP (C00002, C10H16N5O13P3)
- ADP (C00008, C10H15N5O10P2)
- Orthophosphate (C00009, H3PO4)
- L-Threonine (C00188, C4H9NO3)
- 7-Mercaptoheptanoic acid (C16593, C7H14O2S)
- 7-Mercaptoheptanoylthreonine (C16594, C11H21NO4S)

[Substrate-product pairs]
- ATP / ADP (RC00002)
- L-Threonine / 7-Mercaptoheptanoylthreonine (RC00064)
- 7-Mercaptoheptanoic acid / 7-Mercaptoheptanoylthreonine (RC00090)

[Pathways]
- Methane metabolism (map00680)
- Metabolic pathways (map01100)
- Microbial metabolism in diverse environments (map01120)

[Comment]
- enzyme not yet characterized

[References]
- Howell DM et al. Identification of enzymes homologous to isocitrate dehydrogenase that are involved in coenzyme B and leucine biosynthesis in methanoarchaea. J Bacteriol 182:5013-6 (2000) PMID:10940051
